MRPL58
Organism: Homo sapiens
Identifier: Q14197
Protein name: Large ribosomal subunit protein mL62

Regulation collected from pathway and interaction resources:
1. STAT6 (Signal transducer and activator of transcription 6) regulates transcription of MRPL58 [PAZAR; PMID 21828071]

Intercellular roles and location: intracellular